Pathway figure: Network pharmacology combined with experimental validation to investigate the effect of Rongjin Niantong Fang on chondrocyte apoptosis in knee osteoarthritis
Paper: Network pharmacology combined with experimental validation to investigate the effect of Rongjin Niantong Fang on chondrocyte apoptosis in knee osteoarthritis. Jun Chen, et al. Mol Med Rep. 2024 Jun;29(6):102. PMC11040418, F12
Candidate Homo sapiens genes, from OCR of the figure and alias matching: PARP1, CASP1, CASP2, CASP4, CASP5, CASP6, CASP8, CASP9, CASP10, CASP12, CASP14, CASP3, CASP7, AIFM1, NR1I2, JTB, MIF, AMH, S100A8, S100A9

Caption: Potential mechanism of action of RJNTF against chondrocyte apoptosis. RJNTF inhibited H2O2-induced chondrocyte apoptosis by suppressing the PARP1/AIF signaling pathway. RJNTF, Rongjin Niantong Fang; PARP1, poly [ADP-ribose] polymerase-1; AIF, apoptosis inducing factor; MIF, migration inhibitory factor; PAR, poly [ADP-ribose].
